An enzyme

Reaction:
L-glutamate 1-semialdehyde = 5-aminolevulinate

Reactions in KEGG:
5-Aminolevulinate <=> (S)-4-Amino-5-oxopentanoate (R02272)

Substrates:
L-glutamate 1-semialdehyde

Products:
5-aminolevulinate

Pathways:
Porphyrin metabolism (map00860)
Metabolic pathways (map01100)
Biosynthesis of secondary metabolites (map01110)
Microbial metabolism in diverse environments (map01120)

This enzyme is glutamate-1-semialdehyde 2,1-aminomutase.
EC 5.4.3.8
Class: Isomerases > Intramolecular transferases > Transferring amino groups
Systematic name: (S)-4-amino-5-oxopentanoate 4,5-aminomutase
Also called: glutamate-1-semialdehyde aminotransferase

Comment:
Requires pyridoxal phosphate.

Orthologs:
glutamate-1-semialdehyde 2,1-aminomutase (hemL, K01845): Arabidopsis GSA2, GSA1; E. coli hemL

History:
EC 5.4.3.8 created 1983

References:
Gough SP and Kannangara CG. Biosynthesis of delta-aminolevulinate in greening barley leaves: glutamate 1-semialdehyde aminotransferase. Carlsberg Res Commun 43:185-194 (1978)
